MNXR203968: reaction in the MetaNetX namespace

Reaction: (R)-3-hydroxy-cis-myristol-7-eoyl-[acyl-carrier protein] + NADP(+) = 3-oxo-cis-myristol-7-eoyl-[acyl-carrier protein] + NADPH
Not balanced or not checked.
Compounds:
- (R)-3-hydroxy-cis-myristol-7-eoyl-[acyl-carrier protein] (MNXM1563583; vmhM:3hcmrs7eACP), C25H45N2O9PS*, charge -1, SMILES [*]OP(=O)([O-])OCC(C)(C)C(O)C(=O)NCCC(=O)NCCSC(=O)CC(O)CCCC=CCCCCCC
- NADP(+) (MNXM5; chebi:58349), C21H25N7O17P3, charge -3, SMILES NC(=O)C1=CC=C[N+]([C@@H]2O[C@H](COP(=O)([O-])OP(=O)([O-])OC[C@H]3O[C@@H](N4C=NC5=C4N=CN=C5N)[C@H](OP(=O)([O-])[O-])[C@@H]3O)[C@@H](O)[C@H]2O)=C1
- 3-oxo-cis-myristol-7-eoyl-[acyl-carrier protein] (MNXM1563600; vmhM:3ocmrs7eACP), C25H43N2O9PS*, charge -1, SMILES [*]OP(=O)([O-])OCC(C)(C)C(O)C(=O)NCCC(=O)NCCSC(=O)CC(=O)CCCC=CCCCCCC
- NADPH (MNXM738702; chebi:57783), C21H26N7O17P3, charge -4, SMILES NC(=O)C1=CN([C@@H]2O[C@H](COP(=O)([O-])OP(=O)([O-])OC[C@H]3O[C@@H](N4C=NC5=C4N=CN=C5N)[C@H](OP(=O)([O-])[O-])[C@@H]3O)[C@@H](O)[C@H]2O)C=CC1

The same reaction in each source database:
- VMH 3OAR141: Nicotinamide adenine dinucleotide phosphate - reduced + h + 3-oxo-cis-myristol-7-eoyl-[acyl-carrier protein] => Nicotinamide adenine dinucleotide phosphate + (R)-3-hydroxy-cis-myristol-7-eoyl-[acyl-carrier protein]
